A human disease entry

[Genes]
  KIT (KIT proto-oncogene, receptor tyrosine kinase)

This disease is Cutaneous mastocytosis.
KEGG disease H02896
Category: Neoplasm

Mastocytosis is a rare myeloproliferative disease, characterized by excessive proliferation and accumulation of mast cells in the tissues. In cutaneous mastocytosis (MASTC), mast cells infiltration is limited to the skin, whereas in systemic mastocytosis internal organs are involved. MASTC is divided into three subtypes: maculopapular cutaneous mastocytosis, diffuse cutaneous mastocytosis, and mastocytoma of the skin. Mutations in KIT are observed in cutaneous mastocytosis. KIT encodes a type III transmembrane tyrosine kinase that is the receptor for stem cell factor.

[Classification]
  Human diseases in ICD-11 classification > 02 Neoplasms > Neoplasms of haematopoietic or lymphoid tissues > Myeloproliferative neoplasms > 2A21  Mastocytosis

[Comment]
  Maculopapular cutaneous mastocytosis is also known as urticaria pigmentosa.

[Cross-references]
  ICD-11: 2A21.1
  MeSH: D034701
  OMIM: 154800

[References]
  Bodemer C et al. Pediatric mastocytosis is a clonal disease associated with D816V and other activating c-KIT mutations. J Invest Dermatol 130:804-15 (2010) doi:10.1038/jid.2009.281
  Zhang LY et al. A novel K509I mutation of KIT identified in familial mastocytosis-in vitro and in vivo responsiveness to imatinib therapy. Leuk Res 30:373-8 (2006) doi:10.1016/j.leukres.2005.08.015
  Czarny J et al. Cutaneous mastocytosis treatment: strategies, limitations and perspectives. Postepy Dermatol Alergol 35:541-545 (2018) doi:10.5114/ada.2018.77605
